One subsystem of Curated model of A. baumannii AYE (BioModels MODEL2406250007), a genome-scale metabolic model of Acinetobacter baumannii AYE: 17 reactions and 40 genes.

1. 3,4-Dihydroxyphenylethyleneglycol NAD+ oxidoreductase, EC 1.1.1.1
   3,4-Dihydroxymandelaldehyde + H+ + NADH <=> 3,4-Dihydroxyphenylethyleneglycol + NAD+  (cytosol)
   Genes: ABAYE_RS04365 or ABAYE_RS07700 or ABAYE_RS07975 or ABAYE_RS09595 or p2ABAYE0004 or p3ABAYE0020 or p3ABAYE0024

2. 5 carboxymethyl 2 hydroxymuconate delta isomerase, EC 5.3.3.10
   5-Carboxymethyl-2-hydroxymuconate => 5-Carboxy-2-oxohept-3-enedioate  (cytosol)
   Genes: ABAYE_RS07710

3. Maleylacetoacetate isomerase, EC 5.2.1.2
   4 Maleylacetoacetate => 4 Fumarylacetoacetate  (cytosol)
   Genes: ABAYE_RS00890

4. Fumarylacetoacetase, EC 3.7.1.2
   4 Fumarylacetoacetate + H2O <=> Acetoacetate + Fumarate + H+  (cytosol)
   Genes: ABAYE_RS00895

5. Tyrosine transaminase, EC 2.6.1.57, 2.6.1.5, 2.6.1.9, 2.6.1.1
   2-Oxoglutarate + L-Tyrosine <=> 3-(4-Hydroxyphenyl)pyruvate + L-Glutamate  (cytosol)
   Genes: ABAYE_RS15590 or ABAYE_RS18830 or ABAYE_RS05270

6. 4 Hydroxyphenylpyruvateoxygen oxidoreductase, EC 1.13.11.27
   3-(4-Hydroxyphenyl)pyruvate + O2 => CO2 + Homogentisate  (cytosol)
   Genes: ABAYE_RS00875

7. HGENT
   Homogentisate + NADPH + O2 <=> CO2 + Genald + NADP+  (cytosol)

8. DPCHR
   2-L-Carboxy-2,3-dihydroindole-5,6-quinone + H+ <=> CO2 + Dopamine  (cytosol)
   Genes: ABAYE_RS05590

9. CAOPT3
   Dopamine + O2 <=> 3,4-Dihydroxyphenylacetaldehyde + Hydrogen peroxide + Ammonium  (cytosol)
   Genes: tynA [ABAYE_RS08870]

10. FBFM2
   NADH + O2 + Tyramine <=> Dopamine + NAD+  (cytosol)
   Genes: ABAYE_RS01180 or ABAYE_RS02690 or ABAYE_RS13050 or ABAYE_RS13085

11. DHI56
   CO2 + Dopamine <=> Dhi562  (cytosol)

12. OMP
   N-methyltyraminium + S-Adenosyl-L-methionine <=> Hordenine + S-Adenosyl-L-homocysteine  (cytosol)
   Genes: ABAYE_RS03665 or ABAYE_RS12465 or ABAYE_RS12870 or ABAYE_RS13845 or ABAYE_RS14315

13. FLAVO2
   H2O + H+ + 3-hydroxyphenylacetate + NADH + O2 <=> 3-4-Dihydroxyphenylacetate + NAD+  (cytosol)
   Genes: ABAYE_RS15340

14. 4 hydroxyphenylacetate 3 monooxygenase nadh, EC 1.14.14.9
   4-Hydroxyphenylacetate + H+ + NADH + O2 <=> 3-4-Dihydroxyphenylacetate + H2O + NAD+  (cytosol)
   Genes: ABAYE_RS15340

15. CAOPT2
   O2 + Tyramine <=> 4-Hydroxyphenylacetate + Hydrogen peroxide + Ammonium  (cytosol)
   Genes: tynA [ABAYE_RS08870]

16. FBFM3
   4-Hydroxyphenylacetaldehyde + NADPH + O2 <=> S)-4-Hydroxymandelonitrile + NADP+  (cytosol)
   Genes: ABAYE_RS01180 or ABAYE_RS02690 or ABAYE_RS13050 or ABAYE_RS13085

17. BKCT
   Glycine + 4 Hydroxyphenylacetyl CoA C29H42N7O18P3S <=> CoA + 4-Hydroxyphenylacetylglycine  (cytosol)
   Genes: ABAYE_RS03025 or ABAYE_RS03670 or ABAYE_RS07930 or ABAYE_RS08700 or ABAYE_RS08895 or ABAYE_RS09345 or ABAYE_RS10950 or ABAYE_RS11935 or ABAYE_RS12375 or ABAYE_RS12475 or ABAYE3572 or ABAYE_RS19960 or ABAYE_RS18345 or ABAYE_RS18885

Genes: ABAYE_RS04365, ABAYE_RS07700, ABAYE_RS07975, ABAYE_RS09595, p2ABAYE0004, p3ABAYE0020, p3ABAYE0024, ABAYE_RS00895, ABAYE_RS07710, ABAYE_RS00890, ABAYE_RS15340, ABAYE_RS15590, ABAYE_RS18830, ABAYE_RS05270, ABAYE_RS05590, ABAYE_RS03665, ABAYE_RS12465, ABAYE_RS12870, ABAYE_RS13845, ABAYE_RS14315, ABAYE_RS00875, tynA, ABAYE_RS01180, ABAYE_RS02690, ABAYE_RS13050, ABAYE_RS13085, ABAYE_RS03025, ABAYE_RS03670, ABAYE_RS07930, ABAYE_RS08700, ABAYE_RS08895, ABAYE_RS09345, ABAYE_RS10950, ABAYE_RS11935, ABAYE_RS12375, ABAYE_RS12475, ABAYE3572, ABAYE_RS19960, ABAYE_RS18345, ABAYE_RS18885

Subsystem: Tyrosine metabolism